A compound

## Properties
  Formula: C11H10N2O
  Exact mass: 186.0793
  Mol weight: 186.21

The compound described above: Deoxyvasicinone
KEGG compound C10659
Also called: 2,3-Trimethylene-4-quinazolone

## Cross-references
  CAS: 530-53-0
  PubChem: 12842
  KNApSAcK: C00002150
  NIKKAJI: J324.098C
